Ganglioside GT2(t18:0)
======================

SwissLipids class SLM:000758615.
Synonyms: N-acetyl-beta-D-galactosaminyl-(1->4)-[N-acetyl-alpha-neuraminosyl-(2->8)-N-acetyl-alpha-neuraminosyl-(2->8)-N-acetyl-alpha-neuraminosyl-(2->3)]-beta-D-galactosyl-(1->4)-beta-D-glucosyl-(1<->1')-ceramide(t18:0)(3-)
Parent class: Ganglioside GT2
Formula: C72H119N5O43R
SMILES: [C@@H]1([C@@H]([C@H]([C@@H](O)[C@H](O1)CO)O)NC(C)=O)O[C@@H]2[C@H](O[C@]3(O[C@]([C@@H]([C@H](C3)O)NC(C)=O)([C@@H]([C@H](O[C@]4(O[C@]([C@@H]([C@H](C4)O)NC(C)=O)([C@@H]([C@@H](CO)O[C@]5(O[C@]([C@@H]([C@H](C5)O)NC(C)=O)([C@@H]([C@@H](CO)O)O)[H])C(=O)[O-])O)[H])C(=O)[O-])CO)O)[H])C(=O)[O-])[C@H]([C@H](O[C@@H]6[C@H](O[C@@H](OC[C@@H]([C@@H]([C@@H](CCCCCCCCCCCCCC)O)O)NC(=O)*)[C@@H]([C@H]6O)O)CO)O[C@@H]2CO)O
ChEBI: CHEBI:141750
Lipid structures in the class: 85